indoleacrylic acid
Rattus norvegicus, Comparative Toxicogenomics Database, MeSH C001446

Effects on cell and tissue processes:
- [Plant Extracts affects metabolic process] which results in increased abundance of indoleacrylic acid, in Serum (PMID 34089294)
- [Cisplatin affects regulation of metabolic process] which results in decreased abundance of indoleacrylic acid, in Kidney (PMID 31926187)
- [Cisplatin affects regulation of metabolic process] which results in increased abundance of indoleacrylic acid, in Urine (PMID 31926187)
